Text mining of the figure suggests these Homo sapiens genes: ATG3, MTOR, ATG12, ATG5, CD4

Caption: The autophagy pathway functions as an intrinsic antiviral defense mechanism by directly engulfing foreign pathogens for lysosomal mediated degradation. The human tumor viruses Epstein-Barr virus (EBV), Kaposi’s Sarcoma-Associated Herpesvirus (KSHV), Hepatitis C virus (HCV), and Hepatitis B virus (HBV) have evolved multiple strategies to either subvert or enhance steps in the autophagy pathway for their replication and pathogenesis. A. Upon autophagy initiation, Beclin-1 forms an activating complex with the class III PI3 kinase Vps34 for vesicle nucleation. The gamma-herpesviruses counteract autophagy initiation by encoding viral Bcl-2 homologs, which strongly bind to Beclin-1 to function as a repressor complex of vesicle nucleation. In contrast to gamma-herpesviruses, the HBV protein HBx stimulates autophagy induction by binding to Vps34. During vesicle elongation and autophagosome formation, LC3 undergoes lipid conjugation via an ubiquitin-like system. KSHV vFLIP blocks autophagosome formation by binding to Atg3, thereby preventing LC3 processing. HCV NS5B promotes autophagosome formation by enhancing LC3 lipid conjugation via its interaction with Atg5. HCV NS4B has been shown to complex with Vps34 and Rab5, but the mechanism of how HCV prevents the maturation of autophagosomes into autolysosomes remains unclear. Degradation of viral antigens in autolysosomes can be presented onto MHC molecules, such as the EBV EBNA1 epitope. B. The unfolded protein response (UPR) pathway, which is commonly activated during viral replication (EBV LMP1 and HBV HBs), can indirectly contribute to autophagy activation. Phosphorylation of the protein kinase PERK leads to downstream transcription of LC3 and Beclin-1 via ATF4 translation, thereby contributing to autophagy induction. C. Acute oncogenic stress activates DNA damage responses (DDRs), ultimately triggering autophagy and oncogene-induced senescence (OIS). Expression of KSHV v-cyclin activates an oncogenic stress response and DDRs. KSHV-infected cells remain refractive to OIS by vFLIP-mediated subversion of autophagy.
Paper: Modulation of the Autophagy Pathway by Human Tumor Viruses. Lindsey M. Silva, et al. Semin Cancer Biol. ;23(5):323-328. PMC3791178, F1
Pathway figure: The Autophagy Pathway by Human Tumor Viruses
